A biosynthetic gene cluster
Organism: Streptomyces spectabilis (NCBI taxon 68270)
Biosynthetic class: saccharide
Locus: EU255259.1
Annotation: completeness unknown, quality questionable.

Genes, in cluster order
- ABW87795.1 (247 aa, + strand): unknown. predicted role: biosynthetic, additional; domain order TauD
- spcZ (ABW87796.1; 267 aa, - strand): SpcZ
- spcN (ABW87797.1; 332 aa, - strand): SpcN. predicted role: biosynthetic, additional; domains APH
- spcT (ABW87798.1; 430 aa, - strand): SpcT. predicted role: transport
- spcA (ABW87799.1; 264 aa, - strand): SpcA. predicted role: biosynthetic, additional
- spcB (ABW87800.1; 374 aa, + strand): SpcB. predicted role: biosynthetic, additional
- spcS1 (ABW87801.1; 442 aa, + strand): SpcS1. predicted role: biosynthetic, additional; domain order Aminotran_3
- speD (ABW87802.1; 266 aa, + strand): SpeD
- speX (ABW87803.1; 396 aa, + strand): SpeX. predicted role: biosynthetic, additional
- spcS2 (ABW87804.1; 439 aa, + strand): SpcS2. predicted role: biosynthetic, additional; domain order Aminotran_1_2
- speY (ABW87805.1; 302 aa, + strand): SpeY. predicted role: biosynthetic, additional; domains Fer4_12
- spcG (ABW87806.1; 293 aa, + strand): SpcG. predicted role: biosynthetic; domains Glycos_transf_2, SpcFG
- spcM (ABW87807.1; 267 aa, + strand): SpcM
- speH (ABW87808.1; 345 aa, - strand): SpeH. predicted role: biosynthetic, additional
- speI (ABW87809.1; 309 aa, + strand): SpeI. predicted role: biosynthetic, additional; domains RmlD_sub_bind
- spcE (ABW87810.1; 330 aa, - strand): SpcE. predicted role: biosynthetic, additional; domain order NAD_binding_4
- spcD (ABW87811.1; 291 aa, + strand): SpcD. predicted role: biosynthetic; domains SpcDK_glyc, NTP_transf_3

References: PMID 10650224, PMID 18663525

This cluster makes actinospectacin (MIBiG BGC0000715).

Compounds
- actinospectacin: C14H24N2O7, 332.1584 Da; SMILES CNC1C(O)C(NC)C2OC3(O)C(OC(C)CC3=O)OC2C1O; bioactivity: antibacterial; database ids npatlas:NPA011641